Straboviridae baseplate hub protein Gp27
KEGG ortholog K26788
Symbol: gp27

Pathways
Virion - Bacteriophages T4 and T7 (map03259)

Functional classification
KEGG Orthology (KO) > Brite Hierarchies > Viral protein families > Viral proteins
Viral proteins > dsDNA viruses (phages) > Escherichia phage

Cross-references
TC: 1.K.1.1.1

References
Bova R et al. Bacteriophage T4 gene 27. Nucleic Acids Res 18:3046 (1990) PMID:2349100
Leiman PG et al. Morphogenesis of the T4 tail and tail fibers. Virol J 7:355 (2010) PMID:21129200
